Olfr570 (MGI:MGI:3030404)
GO-CAM causal activity model. Organism: Mus musculus.

Annotated activities:
- Or51a8 acts causally upstream of or within sensory perception of smell [sequence alignment: PMID 14611657]
- Or51a8 acts causally upstream of or within G protein-coupled receptor signaling pathway [sequence alignment: PMID 14611657]
- Or51a8 has olfactory receptor activity [sequence alignment: PMID 14611657]
Other statements:
- Or51a8 (located in membrane) [sequence alignment: PMID 14611657]